N-glycosyltransferase
KEGG ortholog K16039
Symbol: asm25
EC: 2.4.1.-

## Reactions catalysed
UDP-glucose + N-Demethylansamitocin P-3 <=> UDP + Ansamitocinoside P-3 (R09857)

## Pathways
Biosynthesis of ansamycins (map01051)
Biosynthesis of secondary metabolites (map01110)

## Functional classification
KEGG Orthology (KO) > Brite Hierarchies > Protein families: metabolism > Polyketide biosynthesis proteins
Polyketide biosynthesis proteins > Polyketide tailoring proteins > Glycosyltransferase

## References
Zhao P et al. Amide N-glycosylation by Asm25, an N-glycosyltransferase of ansamitocins. Chem Biol 15:863-74 (2008) PMID:18721757
Yu TW et al. The biosynthetic gene cluster of the maytansinoid antitumor agent ansamitocin from Actinosynnema pretiosum. Proc Natl Acad Sci U S A 99:7968-73 (2002) PMID:12060743
